PFDN2 (prefoldin subunit 2)
Signalling relations curated in SPIKE. Organism: Homo sapiens.

Upstream: MYC activates (+) PFDN2 by transcription regulation. MYC putative target genes [Zeller 2006, PMID 17093053]
Interacts with: EIF6 (Y2H) [PMID 17145710, 17353931]; TNFRSF14 (Y2H) [PMID 17145710, 17353931]; PINX1 (IP) [PMID 17353931]; EIF1B (Y2H) [PMID 17145710]; SNRNP40 (Y2H) [PMID 17145710, 17353931]; PRKAB1 (Y2H) [PMID 17145710, 17353931]; VHL (Y2H) [PMID 17145710]; MAP3K3 (Y2H) [PMID 14743216, 17145710]; ARF6 (Y2H) [PMID 17145710]; MCC (Y2H) [PMID 17145710]; IKBKE (Y2H) [PMID 17145710, 17353931]; WRAP73 (Y2H) [PMID 17145710, 17353931]